# 7-[(3S)-3-Amino-3-carboxypropyl]-4-demethylwyosine in tRNA(Phe)
KEGG compound C20652

Properties
Formula: C17H23N6O10P(C5H8O6PR)n(C5H8O6PR)n

Reactions
S-Adenosyl-L-methionine + 7-[(3S)-3-Amino-3-carboxypropyl]-4-demethylwyosine in tRNA(Phe) <=> S-Adenosyl-L-homocysteine + 7-[(3S)-(3-Amino-3-carboxypropyl)]wyosine in tRNA(Phe) (R10498, EC 2.1.1.282)
S-Adenosyl-L-methionine + 4-Demethylwyosine in tRNA(Phe) <=> 5'-Methylthioadenosine + 7-[(3S)-3-Amino-3-carboxypropyl]-4-demethylwyosine in tRNA(Phe) (R10611, EC 2.5.1.114)

Comment
Generic compound in reaction hierarchy
3'-adjacent to the anticodon (position 37) in cytoplasmic tRNA(Phe) precursor

Cross-references
PubChem: 172232375
